Organism: Mus musculus

Receptors in cell-cell communication lists:
Flt3 (Receptor-type tyrosine-protein kinase FLT3): listed by Baccin 2020, Cain 2020, CellChatDB v2, CellTalkDB, ConnectomeDB2025, Ding 2016, LIANA mouse consensus, NicheNet v1, Skelly 2018, Yuzwa 2016; FLT3 signalling; secreted signaling; Cytokine; secreted ligand; curators' verdict: not expressed; PMID 25992210, 7505204, 29572360, 15147956, 9651358

Ligand: Flt3l